Regramostim (USAN/INN)
KEGG drug D05712

[Properties]
Formula: C637H1003N171O187S8
Exact mass: 14296.1998
Mol weight: 14305.35
Type: Peptide
Sequence: APARSPSPST QPWEHVNAIQ EARRLLNLSR DTAAEMNETV EVISEMFDLQ EPTCLQTRLE LYKQGLRGSL TKLKGPLTMM ASHYKQHCPP TPETSCATQT ITFESFKENL KDFLLVIPFD CWEPVQE

[Efficacy]
Antineutropenic, Hematopoietic stimulant, Granulocyte-macrophage colony stimulating factor (GM-CSF)

[Targets]
CSF2RA (GMCSFR, CD116)

[Class]
Immunological agent
DG01753  Colony stimulating factor
DG01782  Granulocyte macrophage colony-stimulating factors (GM-CSF)

[Classification]
Drug groups > Immunological agent > DG01753  Colony stimulating factor > DG01782  Granulocyte macrophage colony-stimulating factors (GM-CSF)
Target-based classification of drugs > Cytokines and receptors > Cytokine receptors > CSF and other factor receptors > CSF2RA (GMCSFR, CD116)

[Comment]
Recombinant GM-CSF

[Cross-references]
CAS: 127757-91-9
PubChem: 47207373
